SynGO synapse annotation of Igsf9
Organism: Rattus norvegicus
Type: Gene Ontology causal activity model
Rationale: "Double labeling of hippocampal neurons cultured for ~4 weeks with antibodies against Dasm1 and glutamate receptor 2/4 (GluR2/4) revealed a partial overlap between Dasm1 and GluR2/4 in a punctate pattern along the dendrites, especially at spine-like structures (Fig. 1A, arrowheads), suggesting that Dasm1 is localized at the excitatory synapses in mature neurons. Furthermore, subcellular fractionation of adult rat brains showed that Dasm1 was abundant in the PSD, in which postsynaptic proteins such as PSD-95 and NR2B were enriched (Fig. 1B)." Based on the known transmembrane topology of this protein, "integral component of ... membrane" term was selected.. Experimental description: M&M: "Rat brain subcellular fractionation was performed according to ..." the Dasm1 antibody source or generation was not described
Gene products: Igsf9

Annotated activities:
1. activity of Igsf9 [cell fractionation, cell-based assay, confocal microscopy, immunodetection assay, qualitative western immunoblotting: PMID 15340156]
   occurs in: postsynaptic density membrane (part of glutamatergic synapse (part of hippocampal formation)) [PMID 15340156]